Reaction: (R)-dihydrolipoamide + 3-methylbutanoyl-CoA = CoA + S-(3-Methylbutanoyl)-dihydrolipoamide
Not balanced or not checked.

The same reaction in each source database:
- BiGG: Dihydrolipoamide C8H17NOS2 + Isovaleryl-CoA = Coenzyme A + S-(3-Methylbutanoyl)-dihydrolipoamide

Names: Dihydrolipoyllysine-residue (2-methylpropanoyl)transferase, Isovaleryl-CoA forming; dihydrolipoyllysine-residue (2-methylpropanoyl)transferase
EC numbers: 2.3.1.168 (dihydrolipoyllysine-residue (2-methylpropanoyl)transferase)
Source identifiers: BiGG DHRT_ivcoa
MetaNetX MNXR153364
